Organism: Saccharomyces cerevisiae S288C
Source: YHTP2008, clusters from affinity purification and mass spectrometry

Subunits:
FAS1
FAS2
GRS1
TRM3

Related known complex: Fatty acid synthetase, cytoplasmic

Complex: High-throughput cluster 114